MNXR199613: reaction in the MetaNetX namespace

Reaction: acetyl-CoA (MNXM1104266) + 4-(trimethylamino)butanoate (MNXM738927) = acetate (MNXM26) + 4-(trimethylamino)butanoyl-CoA (MNXM738399)
Mass and charge balanced.
Compounds:
- acetyl-CoA (MNXM1104266; chebi:57288), C23H34N7O17P3S, charge -4, SMILES CC(=O)SCCNC(=O)CCNC(=O)[C@H](O)C(C)(C)COP(=O)([O-])OP(=O)([O-])OC[C@H]1O[C@@H](N2C=NC3=C2N=CN=C3N)[C@H](O)[C@@H]1OP(=O)([O-])[O-]
- 4-(trimethylamino)butanoate (MNXM738927; chebi:16244), C7H15NO2, charge 0, SMILES C[N+](C)(C)CCCC(=O)[O-]
- acetate (MNXM26; chebi:30089), C2H3O2, charge -1, SMILES CC(=O)[O-]
- 4-(trimethylamino)butanoyl-CoA (MNXM738399; chebi:61513), C28H46N8O17P3S, charge -3, SMILES CC(C)(COP(=O)([O-])OP(=O)([O-])OC[C@H]1O[C@@H](N2C=NC3=C2N=CN=C3N)[C@H](O)[C@@H]1OP(=O)([O-])[O-])[C@@H](O)C(=O)NCCC(=O)NCCSC(=O)CCC[N+](C)(C)C
EC numbers: 2.3.1

The same reaction in each source database:
- MetaCyc RXN-22878: gamma-butyrobetaine + acetyl-CoA => gamma-butyrobetainyl-CoA + acetate
